KRT20
Organism: Homo sapiens
Identifier: P35900
Protein name: Keratin, type I cytoskeletal 20

Regulation collected from pathway and interaction resources:
- MAPKAPK2 (MAP kinase-activated protein kinase 2) activates KRT20 [PhosphoSite, RLIMS-P, SIGNOR, dbPTM, iPTMnet; PMID 20724476, 16608857]
- PRKCA (Protein kinase C alpha type) acts on KRT20 [PhosphoSite, iPTMnet; PMID 16608857]
- BHLHA15 (Class A basic helix-loop-helix protein 15) represses transcription of KRT20 [ExTRI, NTNU.Curated; PMID 15024058]
- CDX1 (Homeobox protein CDX-1) induces transcription of KRT20 [ARACNe-GTEx, ExTRI, NTNU.Curated, TRRUST, DoRothEA confidence D; PMID 19188603]
- E2F4 (Transcription factor E2F4) regulates transcription of KRT20 [HTRIdb; PMID 17531812]
- Small molecules without a cited paper, each acts on KRT20: 31703 [CancerDrugsDB]
- Phosphorylation at Ser13 by MAPKAPK2 [PhosphoSite, RLIMS-P, SIGNOR, dbPTM; PMID 20724476, 16608857]; PRKCA [PhosphoSite]
- Binding partners, no direction known: ABI2 [HPRD, SPIKE; PMID 16189514]; AMOTL2 [HPRD, SPIKE; PMID 16189514]; BBLN [HPRD, HuRI, IntAct, SPIKE; PMID 16189514, 25416956, 32296183]; CCDC85B [HPRD, SPIKE; PMID 16189514]; COASY [HPRD, SPIKE; PMID 16189514]; EIF4E2 [HPRD, SPIKE; PMID 16189514]; EXOC8 [HPRD, SPIKE; PMID 16189514]; FXR2 [HPRD, SPIKE; PMID 16189514, 16713569]; KRT15 [HPRD, IntAct, SPIKE; PMID 16189514, 25416956, 31515488]; KRT20 [HINT, HPRD; PMID 36949045, 16189514]; KRTAP10-8 [HuRI, IntAct; PMID 25416956, 32296183]; NUP62 [HuRI, IntAct; PMID 25416956, 32296183]; PLEKHA5 [SPIKE; PMID 20936779]; PRC1 [HPRD, SPIKE; PMID 16189514]; PRPH [HuRI, IntAct; PMID 32296183, 32814053]; TFIP11 [HuRI, IntAct; PMID 21516116, 25416956, 32296183]; TXLNA [HuRI, IntAct; PMID 25416956, 32296183]; VIM [HPRD, HuRI, IntAct, SPIKE; PMID 16189514, 25416956, 31515488, 32296183]; ZC2HC1C [HPRD, SPIKE; PMID 16189514]; ZC3H14 [HPRD, SPIKE; PMID 16189514, 17145710]

Intercellular roles and location: intracellular